N(7)-methylguanine-tRNA biosynthesis in Nitrosomonas europaea (strain ATCC 19718 / CIP 103999 / KCTC 2705 / NBRC 14298)

Class: tRNA modification

Member: tRNA (guanine-N(7)-)-methyltransferase, gene trmB (NE0283), UniProt P59720, EC 2.1.1.33
  guanosine(46) in tRNA + S-adenosyl-L-methionine = N(7)-methylguanosine(46) in tRNA + S-adenosyl-L-homocysteine [RHEA:42708]
  Function: Catalyzes the formation of N(7)-methylguanine at position 46 (m7G46) in tRNA.
  Evidence for the pathway: by sequence model
